Curated chemical-gene interactions, Comparative Toxicogenomics Database (part 3 of 15)
Organism: Homo sapiens

- [sodium the compound results in increased abundance of the compound] which results in increased cleavage of CASP3 protein (PMID 38630284)
- TP53 mutant form inhibits the reaction [the compound results in increased activity of CASP3 protein] (PMID 22260869)
- Acetylcysteine inhibits the reaction [the compound results in increased activity of CASP7 protein] (PMID 22260869)
- [the compound results in decreased activity of PARP1 protein] which results in decreased cleavage of and results in decreased activity of CASP7 protein (PMID 22387748)
- the compound results in decreased cleavage of and results in decreased activity of CASP7 protein (PMID 22387748)
- TP53 mutant form inhibits the reaction [the compound results in increased activity of CASP7 protein] (PMID 22260869)
- [the compound co-treated with arsenic acid co-treated with Cacodylic Acid co-treated with arsenobetaine] results in increased expression of CASP9 mRNA (PMID 39798443)
- [the compound results in decreased activity of PARP1 protein] which results in decreased cleavage of and results in decreased activity of CASP9 protein (PMID 22387748)
- the compound results in decreased cleavage of and results in decreased activity of CASP9 protein (PMID 22387748)
- the compound inhibits the reaction [G3BP1 protein binds to CAST protein] (PMID 32406909)
- 2-(4-morpholinyl)-8-phenyl-4H-1-benzopyran-4-one inhibits the reaction [the compound results in decreased expression of CAT protein] (PMID 22040890)
- 5-((2,6-dichlorobenzyl)sulfonyl)-3-((3,5-dimethyl-4-((2-(pyrrolidin-1-ylmethyl)pyrrolidin-1-yl)carbonyl)-1H-pyrrol-2-yl)methylene)-1,3-dihydro-2H-indol-2-one inhibits the reaction [the compound results in decreased expression of CAT protein] (PMID 22040890)
- [the compound co-treated with arsenic acid co-treated with Cacodylic Acid co-treated with arsenobetaine] results in decreased activity of CAT protein (PMID 39798443)
- [the compound co-treated with Curcumin] results in increased expression of CAT protein (PMID 18392098)
- CAT protein inhibits the reaction [the compound results in increased expression of MIR21 mRNA] (PMID 22387281)
- CAT protein inhibits the reaction [the compound results in increased phosphorylation of MAPK1 protein] (PMID 22387281)
- CAT protein inhibits the reaction [the compound results in increased phosphorylation of MAPK3 protein] (PMID 22387281)
- CAT protein inhibits the reaction [the compound results in increased phosphorylation of RELA protein] (PMID 22387281)
- the compound promotes the reaction [G3BP1 protein binds to CATSPERH mRNA] (PMID 32406909)
- the compound promotes the reaction [G3BP1 protein binds to CATSPERZ mRNA] (PMID 32406909)
- the compound inhibits the reaction [Fulvestrant results in decreased expression of CAV1 mRNA] (PMID 31646340)
- the compound promotes the reaction [G3BP1 protein binds to CAV1 protein] (PMID 32406909)
- CAV1 protein inhibits the reaction [the compound results in increased phosphorylation of MAPK1 protein] (PMID 12640124)
- CAV1 protein inhibits the reaction [the compound results in increased phosphorylation of MAPK3 protein] (PMID 12640124)
- Fulvestrant inhibits the reaction [the compound results in decreased expression of CAV1 mRNA] (PMID 31646340)
- the compound inhibits the reaction [G3BP1 protein binds to CAVIN4 mRNA] (PMID 32406909)
- the compound inhibits the reaction [G3BP1 protein binds to CBFB mRNA] (PMID 32406909)
- the compound inhibits the reaction [G3BP1 protein binds to CBL mRNA] (PMID 32406909)
- the compound inhibits the reaction [G3BP1 protein binds to CBLB mRNA] (PMID 32406909)
- the compound promotes the reaction [G3BP1 protein binds to CBLL1 mRNA] (PMID 32406909)
- the compound promotes the reaction [G3BP1 protein binds to CBR1 mRNA] (PMID 32406909)
- the compound promotes the reaction [G3BP1 protein binds to CBR1 protein] (PMID 32406909)
- [sodium the compound results in increased abundance of the compound] which results in increased expression of CBR1 mRNA (PMID 32076005)
- the compound inhibits the reaction [G3BP1 protein binds to CBS mRNA] (PMID 32406909)
- the compound inhibits the reaction [G3BP1 protein binds to CBX7 mRNA] (PMID 32406909)
- the compound promotes the reaction [G3BP1 protein binds to CBY1 mRNA] (PMID 32406909)
- the compound inhibits the reaction [G3BP1 protein binds to CCDC117 mRNA] (PMID 32406909)
- the compound promotes the reaction [G3BP1 protein binds to CCDC127 mRNA] (PMID 32406909)
- the compound promotes the reaction [G3BP1 protein binds to CCDC167 mRNA] (PMID 32406909)
- the compound inhibits the reaction [G3BP1 protein binds to CCDC169 mRNA] (PMID 32406909)
- the compound promotes the reaction [G3BP1 protein binds to CCDC28A mRNA] (PMID 32406909)
- the compound promotes the reaction [G3BP1 protein binds to CCDC34 mRNA] (PMID 32406909)
- the compound promotes the reaction [G3BP1 protein binds to CCDC43 mRNA] (PMID 32406909)
- the compound promotes the reaction [G3BP1 protein binds to CCDC59 mRNA] (PMID 32406909)
- the compound inhibits the reaction [G3BP1 protein binds to CCDC69 mRNA] (PMID 32406909)
- [sodium the compound results in increased abundance of the compound] which results in decreased expression of CCDC88C mRNA (PMID 38630284)
- the compound promotes the reaction [G3BP1 protein binds to CCDC90B mRNA] (PMID 32406909)
- the compound inhibits the reaction [G3BP1 protein binds to CCDC93 mRNA] (PMID 32406909)
- caffeic acid phenethyl ester inhibits the reaction [the compound results in decreased expression of CCL2 mRNA] (PMID 16085347)
- Fulvestrant inhibits the reaction [the compound results in decreased expression of CCL2 mRNA] (PMID 31646340)
- the compound promotes the reaction [G3BP1 protein binds to CCL26 mRNA] (PMID 32406909)
- the compound inhibits the reaction [Fulvestrant results in increased expression of CCN2 mRNA] (PMID 31646340)
- the compound promotes the reaction [G3BP1 protein binds to CCNA2 mRNA] (PMID 32406909)
- 4-(4-fluorophenyl)-2-(4-hydroxyphenyl)-5-(4-pyridyl)imidazole inhibits the reaction [the compound results in increased ubiquitination of and results in increased degradation of CCNB1 protein] (PMID 17373649)
- acetylleucyl-leucyl-norleucinal inhibits the reaction [the compound results in increased degradation of CCNB1 protein] (PMID 17373649)
- the compound results in decreased expression of and results in increased degradation of CCNB1 protein (PMID 17373649)
- benzyloxycarbonylleucyl-leucyl-leucine aldehyde promotes the reaction [the compound results in increased ubiquitination of CCNB1 protein] (PMID 17373649)
- MAPK14 mutant form inhibits the reaction [the compound results in increased ubiquitination of and results in increased degradation of CCNB1 protein] (PMID 17373649)
- the compound promotes the reaction [G3BP1 protein binds to CCNB2 mRNA] (PMID 32406909)
- the compound inhibits the reaction [Fulvestrant results in decreased expression of CCND1 mRNA] (PMID 31646340)
- Decitabine inhibits the reaction [the compound results in increased expression of CCND1 protein] (PMID 21040761)
- EGFR affects the reaction [the compound results in increased expression of CCND1 protein] (PMID 31773452)
- ERBB2 affects the reaction [the compound results in increased expression of CCND1 protein] (PMID 31773452)
- [[sodium the compound results in increased abundance of the compound] which co-treated with HBEGF protein] results in increased expression of CCND1 mRNA (PMID 31616959)
- [[sodium the compound results in increased abundance of the compound] which co-treated with HBEGF protein] results in increased expression of CCND1 protein (PMID 31616959)
- U 0126 inhibits the reaction [the compound results in increased expression of CCND1 protein] (PMID 21040761)
- the compound promotes the reaction [G3BP1 protein binds to CCND3 mRNA] (PMID 32406909)
- the compound promotes the reaction [G3BP1 protein binds to CCNDBP1 mRNA] (PMID 32406909)
- the compound promotes the reaction [G3BP1 protein binds to CCNH mRNA] (PMID 32406909)
- the compound inhibits the reaction [G3BP1 protein binds to CCNYL2 mRNA] (PMID 32406909)
- the compound inhibits the reaction [G3BP1 protein binds to CCP110 mRNA] (PMID 32406909)
- the compound inhibits the reaction [G3BP1 protein binds to CCSAP mRNA] (PMID 32406909)
- the compound promotes the reaction [G3BP1 protein binds to CCSER2 mRNA] (PMID 32406909)
- the compound promotes the reaction [G3BP1 protein binds to CCT2 protein] (PMID 32406909)
- the compound promotes the reaction [G3BP1 protein binds to CCT4 mRNA] (PMID 32406909)
- the compound promotes the reaction [G3BP1 protein binds to CCT5 mRNA] (PMID 32406909)
- the compound promotes the reaction [G3BP1 protein binds to CCT7 mRNA] (PMID 32406909)
- the compound promotes the reaction [G3BP1 protein binds to CCT8 mRNA] (PMID 32406909)
- the compound promotes the reaction [G3BP1 protein binds to CCT8 protein] (PMID 32406909)
- the compound promotes the reaction [G3BP1 protein binds to CD24 mRNA] (PMID 32406909)
- the compound inhibits the reaction [G3BP1 protein binds to CD2AP mRNA] (PMID 32406909)
- MIRLET7C mRNA inhibits the reaction [the compound results in increased expression of CD34 mRNA] (PMID 24704393)
- the compound promotes the reaction [G3BP1 protein binds to CDA mRNA] (PMID 32406909)
- the compound inhibits the reaction [G3BP1 protein binds to CDAN1 mRNA] (PMID 32406909)
- the compound inhibits the reaction [G3BP1 protein binds to CDC14A mRNA] (PMID 32406909)
- the compound inhibits the reaction [G3BP1 protein binds to CDC14B mRNA] (PMID 32406909)
- the compound promotes the reaction [G3BP1 protein binds to CDC20 mRNA] (PMID 32406909)
- the compound promotes the reaction [G3BP1 protein binds to CDC42 mRNA] (PMID 32406909)
- the compound inhibits the reaction [G3BP1 protein binds to CDC42BPA mRNA] (PMID 32406909)
- the compound inhibits the reaction [G3BP1 protein binds to CDC42BPB mRNA] (PMID 32406909)
- the compound promotes the reaction [G3BP1 protein binds to CDC42EP3 mRNA] (PMID 32406909)
- the compound inhibits the reaction [G3BP1 protein binds to CDC42EP4 mRNA] (PMID 32406909)
- the compound promotes the reaction [G3BP1 protein binds to CDC45 mRNA] (PMID 32406909)
- the compound inhibits the reaction [G3BP1 protein binds to CDCA2 mRNA] (PMID 32406909)
- the compound inhibits the reaction [G3BP1 protein binds to CDCA5 mRNA] (PMID 32406909)
- the compound promotes the reaction [G3BP1 protein binds to CDCA8 mRNA] (PMID 32406909)
- EGFR affects the reaction [the compound results in decreased expression of CDH1 protein] (PMID 31773452)
- EGFR affects the reaction [the compound results in increased secretion of CDH1 protein alternative form] (PMID 31773452)
- ERBB2 affects the reaction [the compound results in decreased expression of CDH1 protein] (PMID 31773452)
- ERBB2 affects the reaction [the compound results in increased secretion of CDH1 protein alternative form] (PMID 31773452)
- IL6 protein affects the reaction [[sodium the compound results in increased abundance of the compound] which results in decreased expression of CDH1 protein] (PMID 24004609)
- NFE2L2 protein alternative form affects the reaction [the compound results in decreased expression of CDH1 protein] (PMID 35124418)
- [sodium the compound results in increased abundance of the compound] which results in decreased expression of CDH1 protein (PMID 24004609)
- IL6 protein affects the reaction [[sodium the compound results in increased abundance of the compound] which results in increased expression of CDH2 protein] (PMID 24004609)
- [sodium the compound results in increased abundance of the compound] which results in increased expression of CDH2 protein (PMID 24004609)
- the compound inhibits the reaction [G3BP1 protein binds to CDH8 mRNA] (PMID 32406909)
- 4-(4-fluorophenyl)-2-(4-hydroxyphenyl)-5-(4-pyridyl)imidazole inhibits the reaction [the compound results in decreased activity of CDK1 protein] (PMID 17373649)
- the compound inhibits the reaction [G3BP1 protein binds to CDK12 mRNA] (PMID 32406909)
- the compound inhibits the reaction [G3BP1 protein binds to CDK14 mRNA] (PMID 32406909)
- the compound inhibits the reaction [G3BP1 protein binds to CDK17 mRNA] (PMID 32406909)
- the compound promotes the reaction [G3BP1 protein binds to CDK2AP1 mRNA] (PMID 32406909)
- the compound promotes the reaction [G3BP1 protein binds to CDK2AP2 mRNA] (PMID 32406909)
- the compound promotes the reaction [G3BP1 protein binds to CDK5 mRNA] (PMID 32406909)
- calpeptin inhibits the reaction [the compound metabolite results in increased cleavage of CDK5R1 protein] (PMID 18242949)
- the compound inhibits the reaction [G3BP1 protein binds to CDK5RAP2 mRNA] (PMID 32406909)
- the compound inhibits the reaction [G3BP1 protein binds to CDK6 mRNA] (PMID 32406909)
- the compound promotes the reaction [G3BP1 protein binds to CDK9 mRNA] (PMID 32406909)
- the compound inhibits the reaction [G3BP1 protein binds to CDKL5 mRNA] (PMID 32406909)
- the compound promotes the reaction [G3BP1 protein binds to CDKN1A mRNA] (PMID 32406909)
- EPAS1 protein affects the reaction [the compound results in decreased expression of CDKN1A mRNA] (PMID 22447124)
- the compound promotes the reaction [G3BP1 protein binds to CDKN2A mRNA] (PMID 32406909)
- the compound promotes the reaction [G3BP1 protein binds to CDKN2A protein] (PMID 32406909)
- Decitabine inhibits the reaction [the compound results in decreased expression of CDKN2A protein] (PMID 21040761)
- U 0126 inhibits the reaction [the compound results in decreased expression of CDKN2A protein] (PMID 21040761)
- the compound promotes the reaction [G3BP1 protein binds to CDKN2AIPNL mRNA] (PMID 32406909)
- [sodium the compound results in increased abundance of the compound] which results in decreased expression of CDKN2B mRNA (PMID 32076005)
- the compound promotes the reaction [G3BP1 protein binds to CDKN2C mRNA] (PMID 32406909)
- the compound promotes the reaction [G3BP1 protein binds to CDKN3 mRNA] (PMID 32406909)
- [sodium the compound results in increased abundance of the compound] which results in decreased expression of CEBPA mRNA (PMID 32076005)
- the compound promotes the reaction [CEBPB protein binds to DDIT4 promoter] (PMID 16008523)
- the compound promotes the reaction [G3BP1 protein binds to CEBPG mRNA] (PMID 32406909)
- the compound inhibits the reaction [G3BP1 protein binds to CELSR1 mRNA] (PMID 32406909)
- the compound promotes the reaction [G3BP1 protein binds to CENPA mRNA] (PMID 32406909)
- the compound inhibits the reaction [G3BP1 protein binds to CENPE mRNA] (PMID 32406909)
- the compound inhibits the reaction [G3BP1 protein binds to CENPF mRNA] (PMID 32406909)
- the compound promotes the reaction [G3BP1 protein binds to CENPH mRNA] (PMID 32406909)
- the compound promotes the reaction [G3BP1 protein binds to CENPL mRNA] (PMID 32406909)
- the compound promotes the reaction [G3BP1 protein binds to CENPW mRNA] (PMID 32406909)
- the compound promotes the reaction [G3BP1 protein binds to CEP112 mRNA] (PMID 32406909)
- the compound inhibits the reaction [G3BP1 protein binds to CEP120 mRNA] (PMID 32406909)
- the compound inhibits the reaction [G3BP1 protein binds to CEP135 mRNA] (PMID 32406909)
- the compound inhibits the reaction [G3BP1 protein binds to CEP152 mRNA] (PMID 32406909)
- the compound inhibits the reaction [G3BP1 protein binds to CEP170 mRNA] (PMID 32406909)
- the compound inhibits the reaction [G3BP1 protein binds to CEP192 mRNA] (PMID 32406909)
- the compound promotes the reaction [G3BP1 protein binds to CEP20 mRNA] (PMID 32406909)
- the compound inhibits the reaction [G3BP1 protein binds to CEP250 mRNA] (PMID 32406909)
- the compound inhibits the reaction [G3BP1 protein binds to CEP350 mRNA] (PMID 32406909)
- the compound inhibits the reaction [G3BP1 protein binds to CEP44 mRNA] (PMID 32406909)
- the compound inhibits the reaction [G3BP1 protein binds to CEP83 mRNA] (PMID 32406909)
- the compound inhibits the reaction [G3BP1 protein binds to CEP97 mRNA] (PMID 32406909)
- the compound inhibits the reaction [G3BP1 protein binds to CERK mRNA] (PMID 32406909)
- the compound inhibits the reaction [G3BP1 protein binds to CERS6 mRNA] (PMID 32406909)
- the compound inhibits the reaction [G3BP1 protein binds to CERT1 mRNA] (PMID 32406909)
- the compound promotes the reaction [G3BP1 protein binds to CETN2 mRNA] (PMID 32406909)
- the compound promotes the reaction [G3BP1 protein binds to CETN3 mRNA] (PMID 32406909)
- the compound promotes the reaction [G3BP1 protein binds to CFAP20 protein] (PMID 32406909)
- the compound inhibits the reaction [G3BP1 protein binds to CFAP97 mRNA] (PMID 32406909)
- the compound inhibits the reaction [G3BP1 protein binds to CGNL1 mRNA] (PMID 32406909)
- the compound promotes the reaction [G3BP1 protein binds to CGRRF1 mRNA] (PMID 32406909)
- the compound inhibits the reaction [G3BP1 protein binds to CH25H mRNA] (PMID 32406909)
- the compound promotes the reaction [G3BP1 protein binds to CHAC1 mRNA] (PMID 32406909)
- [sodium the compound results in increased abundance of the compound] which results in increased expression of CHAC1 mRNA (PMID 38630284)
- the compound promotes the reaction [G3BP1 protein binds to CHASERR mRNA] (PMID 32406909)
- the compound promotes the reaction [G3BP1 protein binds to CHCHD1 mRNA] (PMID 32406909)
- the compound promotes the reaction [G3BP1 protein binds to CHCHD2 mRNA] (PMID 32406909)
- the compound promotes the reaction [G3BP1 protein binds to CHCHD3 mRNA] (PMID 32406909)
- the compound promotes the reaction [G3BP1 protein binds to CHCHD4 mRNA] (PMID 32406909)
- the compound promotes the reaction [G3BP1 protein binds to CHCHD5 mRNA] (PMID 32406909)
- the compound inhibits the reaction [G3BP1 protein binds to CHD2 mRNA] (PMID 32406909)
- the compound inhibits the reaction [G3BP1 protein binds to CHD3 mRNA] (PMID 32406909)
- the compound inhibits the reaction [G3BP1 protein binds to CHD6 mRNA] (PMID 32406909)
- the compound inhibits the reaction [G3BP1 protein binds to CHD8 mRNA] (PMID 32406909)
- the compound inhibits the reaction [G3BP1 protein binds to CHD9 mRNA] (PMID 32406909)
- CHEK1 protein affects the reaction [the compound promotes the reaction [TP53 protein binds to EP300 protein modified form binds to CREBBP protein modified form]] (PMID 33097607)
- CHEK1 protein affects the reaction [the compound results in increased acetylation of TP53 protein] (PMID 33097607)
- the compound inhibits the reaction [G3BP1 protein binds to CHFR mRNA] (PMID 32406909)
- the compound inhibits the reaction [G3BP1 protein binds to CHM mRNA] (PMID 32406909)
- the compound promotes the reaction [G3BP1 protein binds to CHMP5 mRNA] (PMID 32406909)
- the compound inhibits the reaction [G3BP1 protein binds to CHN1 mRNA] (PMID 32406909)
- the compound promotes the reaction [G3BP1 protein binds to CHORDC1 mRNA] (PMID 32406909)
- the compound promotes the reaction [G3BP1 protein binds to CHP1 mRNA] (PMID 32406909)
- the compound inhibits the reaction [G3BP1 protein binds to CHRDL1 mRNA] (PMID 32406909)
- the compound promotes the reaction [G3BP1 protein binds to CHST11 mRNA] (PMID 32406909)
- the compound inhibits the reaction [G3BP1 protein binds to CHTF18 mRNA] (PMID 32406909)
- the compound inhibits the reaction [MAP3K14 protein results in increased activity of CHUK protein] (PMID 10967126)
- the compound promotes the reaction [CHUK protein binds to EP300 protein modified form binds to CREBBP protein modified form] (PMID 33097607)
- the compound promotes the reaction [EP300 protein binds to CHUK protein] (PMID 33097607)
- the compound results in increased phosphorylation of and results in increased degradation of CHUK protein (PMID 33097607)
- CHUK protein affects the reaction [the compound promotes the reaction [TP53 protein binds to EP300 protein binds to CREBBP protein]] (PMID 33097607)
- CHUK protein affects the reaction [the compound promotes the reaction [TP53 protein binds to EP300 protein modified form binds to CREBBP protein modified form]] (PMID 33097607)
- CHUK protein promotes the reaction [the compound results in increased acetylation of CREBBP protein] (PMID 33097607)
- CHUK protein promotes the reaction [the compound results in increased acetylation of EP300 protein] (PMID 33097607)
- CHUK protein promotes the reaction [the compound results in increased acetylation of TP53 protein] (PMID 33097607)
- CREBBP protein affects the reaction [the compound results in increased phosphorylation of and results in increased degradation of CHUK protein] (PMID 33097607)
- EP300 protein affects the reaction [the compound results in increased phosphorylation of and results in increased degradation of CHUK protein] (PMID 33097607)
- the compound promotes the reaction [G3BP1 protein binds to CIAO2A mRNA] (PMID 32406909)
- the compound promotes the reaction [G3BP1 protein binds to CIAO2B mRNA] (PMID 32406909)
- the compound promotes the reaction [G3BP1 protein binds to CIART mRNA] (PMID 32406909)
- the compound promotes the reaction [G3BP1 protein binds to CIRSR mRNA] (PMID 32406909)
- the compound inhibits the reaction [G3BP1 protein binds to CIT mRNA] (PMID 32406909)
- the compound promotes the reaction [G3BP1 protein binds to CITED2 mRNA] (PMID 32406909)
- [sodium the compound results in increased abundance of the compound] which results in increased expression of CITED2 mRNA (PMID 38630284)
- the compound inhibits the reaction [G3BP1 protein binds to CKAP2L mRNA] (PMID 32406909)
- the compound inhibits the reaction [G3BP1 protein binds to CKAP5 mRNA] (PMID 32406909)
- the compound promotes the reaction [G3BP1 protein binds to CKLF mRNA] (PMID 32406909)
- the compound promotes the reaction [G3BP1 protein binds to CKS1B mRNA] (PMID 32406909)
- the compound promotes the reaction [G3BP1 protein binds to CKS2 mRNA] (PMID 32406909)
- the compound inhibits the reaction [G3BP1 protein binds to CLASP1 mRNA] (PMID 32406909)
- the compound inhibits the reaction [G3BP1 protein binds to CLASP2 mRNA] (PMID 32406909)
- [sodium the compound results in increased abundance of the compound] which results in decreased expression of CLCA4 mRNA (PMID 38630284)
- the compound promotes the reaction [G3BP1 protein binds to CLDN14 mRNA] (PMID 32406909)
- the compound promotes the reaction [G3BP1 protein binds to CLDN3 mRNA] (PMID 32406909)
- the compound promotes the reaction [G3BP1 protein binds to CLEC11A mRNA] (PMID 32406909)
- the compound promotes the reaction [G3BP1 protein binds to CLEC2B mRNA] (PMID 32406909)
- the compound promotes the reaction [G3BP1 protein binds to CLIC1 mRNA] (PMID 32406909)
- the compound inhibits the reaction [G3BP1 protein binds to CLIC4 mRNA] (PMID 32406909)
- the compound inhibits the reaction [G3BP1 protein binds to CLIP1 mRNA] (PMID 32406909)
- the compound inhibits the reaction [G3BP1 protein binds to CLIP2 mRNA] (PMID 32406909)
- the compound promotes the reaction [G3BP1 protein binds to CLNS1A mRNA] (PMID 32406909)
- the compound promotes the reaction [G3BP1 protein binds to CLPP mRNA] (PMID 32406909)
- the compound promotes the reaction [G3BP1 protein binds to CLPX mRNA] (PMID 32406909)
- the compound promotes the reaction [G3BP1 protein binds to CLTA mRNA] (PMID 32406909)
- the compound promotes the reaction [G3BP1 protein binds to CLTB mRNA] (PMID 32406909)
- the compound inhibits the reaction [G3BP1 protein binds to CLTC mRNA] (PMID 32406909)
- the compound promotes the reaction [G3BP1 protein binds to CLTRN mRNA] (PMID 32406909)
- the compound promotes the reaction [G3BP1 protein binds to CMC1 mRNA] (PMID 32406909)
- the compound promotes the reaction [G3BP1 protein binds to CMSS1 mRNA] (PMID 32406909)
- the compound promotes the reaction [G3BP1 protein binds to CNBP mRNA] (PMID 32406909)
- [sodium the compound results in increased abundance of the compound] which results in increased expression of CNBP mRNA (PMID 32076005)
- the compound promotes the reaction [G3BP1 protein binds to CNIH4 mRNA] (PMID 32406909)
- the compound inhibits the reaction [G3BP1 protein binds to CNKSR3 mRNA] (PMID 32406909)
- the compound inhibits the reaction [G3BP1 protein binds to CNOT1 mRNA] (PMID 32406909)
- the compound inhibits the reaction [G3BP1 protein binds to CNOT1 protein] (PMID 32406909)
- the compound promotes the reaction [G3BP1 protein binds to CNOT2 mRNA] (PMID 32406909)
- the compound inhibits the reaction [G3BP1 protein binds to CNOT6 mRNA] (PMID 32406909)
- the compound promotes the reaction [G3BP1 protein binds to CNOT9 protein] (PMID 32406909)
- the compound promotes the reaction [G3BP1 protein binds to CNRIP1 mRNA] (PMID 32406909)
- the compound inhibits the reaction [G3BP1 protein binds to CNST mRNA] (PMID 32406909)
- the compound promotes the reaction [G3BP1 protein binds to COA1 mRNA] (PMID 32406909)
- the compound promotes the reaction [G3BP1 protein binds to COA4 mRNA] (PMID 32406909)
- the compound promotes the reaction [G3BP1 protein binds to COA8 mRNA] (PMID 32406909)
- the compound inhibits the reaction [G3BP1 protein binds to COG2 mRNA] (PMID 32406909)
- the compound inhibits the reaction [G3BP1 protein binds to COG3 mRNA] (PMID 32406909)
- the compound inhibits the reaction [G3BP1 protein binds to COG6 mRNA] (PMID 32406909)
- the compound inhibits the reaction [G3BP1 protein binds to COL12A1 mRNA] (PMID 32406909)
- Arginine inhibits the reaction [H3B-120 inhibits the reaction [the compound results in increased expression of COL1A1 protein]] (PMID 38703806)
- the compound promotes the reaction [[Ammonium Chloride results in increased abundance of Ammonia] which results in increased expression of COL1A1 protein] (PMID 38703806)
- H3B-120 inhibits the reaction [the compound results in increased expression of COL1A1 protein] (PMID 38703806)
- the compound inhibits the reaction [G3BP1 protein binds to COL27A1 mRNA] (PMID 32406909)
- Arginine inhibits the reaction [H3B-120 inhibits the reaction [the compound results in increased expression of COL3A1 protein]] (PMID 38703806)
- the compound inhibits the reaction [G3BP1 protein binds to COL3A1 mRNA] (PMID 32406909)
- the compound promotes the reaction [[Ammonium Chloride results in increased abundance of Ammonia] which results in increased expression of COL3A1 protein] (PMID 38703806)
- CPS1 protein affects the reaction [the compound results in increased expression of COL3A1 protein] (PMID 38703806)
- H3B-120 inhibits the reaction [the compound results in increased expression of COL3A1 protein] (PMID 38703806)
- the compound inhibits the reaction [G3BP1 protein binds to COL4A1 mRNA] (PMID 32406909)
- the compound inhibits the reaction [G3BP1 protein binds to COL5A1 mRNA] (PMID 32406909)
- the compound inhibits the reaction [G3BP1 protein binds to COL5A2 mRNA] (PMID 32406909)
- the compound inhibits the reaction [G3BP1 protein binds to COL6A3 mRNA] (PMID 32406909)
- the compound promotes the reaction [G3BP1 protein binds to COMMD1 mRNA] (PMID 32406909)
- the compound promotes the reaction [G3BP1 protein binds to COMMD10 mRNA] (PMID 32406909)
- the compound promotes the reaction [G3BP1 protein binds to COMMD4 mRNA] (PMID 32406909)
- the compound promotes the reaction [G3BP1 protein binds to COMMD6 mRNA] (PMID 32406909)
- the compound promotes the reaction [G3BP1 protein binds to COMMD9 mRNA] (PMID 32406909)
- the compound inhibits the reaction [G3BP1 protein binds to COPB1 mRNA] (PMID 32406909)
- the compound promotes the reaction [G3BP1 protein binds to COPRS mRNA] (PMID 32406909)
- the compound inhibits the reaction [G3BP1 protein binds to COPS4 protein] (PMID 32406909)
- the compound promotes the reaction [G3BP1 protein binds to COPS4 mRNA] (PMID 32406909)
- the compound promotes the reaction [G3BP1 protein binds to COPS6 mRNA] (PMID 32406909)
- the compound promotes the reaction [G3BP1 protein binds to COPS8 mRNA] (PMID 32406909)
- the compound promotes the reaction [G3BP1 protein binds to COPS9 mRNA] (PMID 32406909)
- the compound promotes the reaction [G3BP1 protein binds to COPZ1 mRNA] (PMID 32406909)
- the compound promotes the reaction [G3BP1 protein binds to COQ10B mRNA] (PMID 32406909)
- the compound promotes the reaction [G3BP1 protein binds to COQ2 mRNA] (PMID 32406909)
- the compound promotes the reaction [G3BP1 protein binds to COQ3 mRNA] (PMID 32406909)
- the compound promotes the reaction [G3BP1 protein binds to COQ5 mRNA] (PMID 32406909)
- the compound promotes the reaction [G3BP1 protein binds to COTL1 protein] (PMID 32406909)
- the compound promotes the reaction [G3BP1 protein binds to COX14 mRNA] (PMID 32406909)
- the compound promotes the reaction [G3BP1 protein binds to COX16 mRNA] (PMID 32406909)
- the compound promotes the reaction [G3BP1 protein binds to COX2 protein] (PMID 32406909)
- the compound promotes the reaction [G3BP1 protein binds to COX4I1 mRNA] (PMID 32406909)
- the compound promotes the reaction [G3BP1 protein binds to COX5A mRNA] (PMID 32406909)
- the compound promotes the reaction [G3BP1 protein binds to COX5B mRNA] (PMID 32406909)
- the compound promotes the reaction [G3BP1 protein binds to COX6A1 mRNA] (PMID 32406909)
- the compound promotes the reaction [G3BP1 protein binds to COX6B1 mRNA] (PMID 32406909)
- the compound promotes the reaction [G3BP1 protein binds to COX6C mRNA] (PMID 32406909)
- the compound promotes the reaction [G3BP1 protein binds to COX7A2 mRNA] (PMID 32406909)
- the compound promotes the reaction [G3BP1 protein binds to COX7A2L mRNA] (PMID 32406909)
- the compound promotes the reaction [G3BP1 protein binds to COX7B mRNA] (PMID 32406909)
- the compound promotes the reaction [G3BP1 protein binds to COX7C mRNA] (PMID 32406909)
- the compound promotes the reaction [G3BP1 protein binds to COX8A mRNA] (PMID 32406909)
- the compound promotes the reaction [G3BP1 protein binds to COXFA4 mRNA] (PMID 32406909)
- the compound inhibits the reaction [G3BP1 protein binds to CPEB2 mRNA] (PMID 32406909)
- the compound inhibits the reaction [G3BP1 protein binds to CPEB3 mRNA] (PMID 32406909)
- the compound inhibits the reaction [G3BP1 protein binds to CPEB4 mRNA] (PMID 32406909)

Compound: arsenite (MeSH C015001)
